pseudouridine degradation

Source: MetaCyc pathway diagram

Identifier: PWY-6019

Processes:
1. ATP + pseudouridine => ADP + H+ + pseudouridine 5'-phosphate
   catalysed by: YeiC (needs or is activated by Mg2+)
2. pseudouridine 5'-phosphate + H2O <=> D-ribofuranose 5-phosphate + uracil
   catalysed by: YeiN; PsuG
